MntR regulon
Stenotrophomonas maltophilia K279a, RegPrecise 3

Biological process: Manganese homeostasis
Effector: Manganese ion, (Mn2+)
Regulator family: DtxR
Regulator locus tag: Smlt2837
Regulog: MntR - Xanthomonadales
Regulator type: Transcription factor
Regulation mode: repressor
Size: 2 genes in 2 operons
Method: comparative genomics reconstruction; positions are relative to the first gene's start codon

Regulated operons:
Operon mntR
  Site: AATATAGCTCCTGCTATAGT at -110 (score 5.9)
  mntR (Smlt2837): Manganese homeostasis transcriptional regulator MntR, DtxR family
Operon mntH
  Site: ACTATAGCAGGAGCTATATT at -27 (score 5.9)
  mntH (Smlt2838): Manganese transporter, NRAMP family
